EFNB2 (ephrin-B2)
Signalling relations curated in SPIKE. Organism: Homo sapiens.

Interacts with: NCK2 (IP) [PMID 16713569]